Schematic overview of steroidogenesis and corresponding urine steroid metabolites
Steroid Metabolome Analysis in Disorders of Adrenal Steroid Biosynthesis and Metabolism. Karl-Heinz Storbeck, et al. Endocr Rev. 2019 Dec;40(6):1605-1625. PMC6858476, Figure 1

Schematic overview of steroidogenesis and corresponding urine steroid metabolites. Steroids are color-coded according to their bioactivity or commitment to a specific pathway: general precursors (yellow), mineralocorticoid precursors (light green), active mineralocorticoid (dark green), glucocorticoid precursors and inactive metabolite (light orange), active glucocorticoid (dark orange), androgen precursors (light blue), and active androgens (dark blue). Corresponding urinary metabolites are shown in yellow boxes. Arrows are labeled with the catalyzing enzyme and isoform. Essential cofactor proteins are also indicated: ADX, adrenodoxin; b5, cytochrome b5; PAPSS2, PAPS synthase 2; PRO, cytochrome P450 oxidoreductase; StAR, steroidogenic acute regulatory protein.

Automatic matches of the figure's words to Homo sapiens gene names (unchecked): CYP11A1, STAR, HSD3B2, CYP21A2, CYP11B2, POR, CYP17A1, CYP11B1, HSD11B2, HSD11B1, EPO, AKR1C3, HSD17B3, SRD5A1, HSD17B2, AN, SULT2A1, PAPSS2
